2-octyl-gamma-bromoacetoacetate
organism not stated, Comparative Toxicogenomics Database, MeSH C008700

2-octyl-gamma-bromoacetoacetate analog results in decreased activity of protein:
- FAAH (PMID 21428410)
